Globoside Globo-B
=================

SwissLipids class SLM:000758311.
Synonyms: alpha-D-Gal-(1->3)-(alpha-L-Fuc-(1->2))-beta-D-Gal-(1->3)-beta-D-GalNAc-(1->3)-alpha-D-Gal-(1->4)-beta-D-Gal-(1->4)-beta-D-Glc-(1<->1')-Cer
Parent class: Globoside
Formula: C48H80N2O37R2
SMILES: O([C@@H]1[C@H](O[C@@H](OC[C@@H]([C@@H](*)O)NC(*)=O)[C@@H]([C@H]1O)O)CO)[C@H]2[C@@H]([C@H]([C@H]([C@H](O2)CO)O[C@@H]3[C@@H]([C@H]([C@H]([C@H](O3)CO)O)O[C@H]4[C@@H]([C@H]([C@H]([C@H](O4)CO)O)O[C@H]5[C@@H]([C@H]([C@H]([C@H](O5)CO)O)O[C@@H]6[C@@H]([C@H]([C@H]([C@H](O6)CO)O)O)O)O[C@@H]7O[C@H]([C@H]([C@H]([C@@H]7O)O)O)C)NC(=O)C)O)O)O
ChEBI: CHEBI:140836
Subclasses: Globoside Globo-B (d18:0); Globoside Globo-B (d18:1(4E)); Globoside Globo-B (t18:0)